TLR10 and Its Unique Anti-Inflammatory Properties and Potential Use as a Target in Therapeutics
TLR10 and Its Unique Anti-Inflammatory Properties and Potential Use as a Target in Therapeutics. Faith Fore, et al. Immune Netw. 2020 Jun;20(3):e21. PMC7327153, F2

IRAK, IL-1R associated kinase, TRAF6, TNF receptor-associated factor 6.

Automatic matches of the figure's words to Homo sapiens gene names (unchecked): TLR2, TLR1, TLR6, TLR10, TIRAP, MYD88, IRAK1, IRAK4, TRAF6, IL1B
